Caption: Schematic diagram linking central carbon metabolism (CCM) and lipid metabolism in Mycobacterium tuberculosis (Mtb). (A) Catabolism of cholesterol and fatty acids (dark blue and black arrows) produces a variety of substrates, including succinyl-coenzyme A (CoA), propionyl-CoA and acetyl-CoA, which are channeled into CCM. While acetyl-CoA enters the tricarboxylic acid cycle (TCA) cycle (gold arrows), succinyl-CoA and propionyl-CoA enter the methylmalonyl cycle (dark purple arrows) and methylcitrate cycle (green arrows), respectively. Dashed (- -) dark blue arrow indicates catabolism of odd-chain fatty acids while solid dark blue arrow indicates catabolism of even-chain fatty acids. Fatty acids further serve as building blocks for other lipids, including triglycerides, which are involved in dormancy, while methylmalonyl-CoA serves as precursors of more complex Mtb lipids, including sulfolipids, acylated trehalose (light purple arrows). (B) Mtb is able to adapt to varying conditions through the diversity of its central carbon metabolism pathways, including the pentose phosphate pathway (dark green arrow), and variations in the TCA cycle. When under favorable conditions, carbon will flow through the classic TCA cycle (gold arrows), favoring the biosynthesis of precursors and generation of adenosine triphosphate (ATP). During infection when the bacterium is exposed to various stress conditions, carbon intermediates can also go through the reductive branch of the TCA cycle (orange arrows) or glyoxylate shunt (red arrows) in Mtb. These pathways are important for the regeneration of metabolites such as succinate, which is essential for instance in adaptation to hypoxia. During growth, intermediates of the TCA cycle must be withdrawn for the biosynthesis of fatty acids, nucleotide bases and amino acids through gluconeogenesis. These intermediates are replenished to achieve steady levels for normal TCA function by anaplerosis. The anaplerotic node is the metabolic link between glycolysis, gluconeogenesis (dark red arrows) and the TCA cycle (gold arrows) and acts as a switch that directs the flow of carbon distribution within the CCM. An example of anaplerosis is during growth on fatty acids, when the glyoxylate shunt (red arrows) serves to replenish malate via isocitrate lyase and malate synthase. Glucose further serves as a precursor for trehalose (grey arrow), which is a building block of glycolipids. Abbreviations: SL-1 = sulfolipid-1; FA = fatty acid; TCA = tricarboxylic acid cycle, CoA = coenzyme A; CO2 = carbon dioxide; DAT = diacyl trehalose; PAT = poly-acyl trehalose; PDIM = phthiocerol dimycocerosate; TMM = trehalose monomycolate; TDM = trehalose dimycolate. Note: the schematic is a simplified form and do not represent all steps of the biosynthesis and catabolic pathways of the various metabolites.
Paper: Metabolic Versatility of Mycobacterium tuberculosis during Infection and Dormancy. Dorothy Pei Shan Chang, et al. Metabolites. 2021 Feb;11(2):88. PMC7913082, F1
Pathway figure: Schematic diagram linking central carbon metabolism (CCM) and lipid metabolism in Mycobacterium tuberculosis (Mtb)
